C1c-C2y:C6a+*-*+C2x:C1a+C5a-C1a+C1z; C5a-C1z:S2a+*+*-*+C1x+C1y:C1c+O5a-C2y+O1a
KEGG reaction class RC02921 (atom-type changes at the reaction centre, the different atoms and the matched atoms)

Substrate-product pairs:
  Methylmalonyl-CoA / 6,8a-Seco-6,8a-deoxy-5-oxoavermectin ''2b'' aglycone
  Methylmalonyl-CoA / 6,8a-Seco-6,8a-deoxy-5-oxoavermectin ''1b'' aglycone
  Methylmalonyl-CoA / 6,8a-Seco-6,8a-deoxy-5-oxoavermectin ''2a'' aglycone
  Methylmalonyl-CoA / 6,8a-Seco-6,8a-deoxy-5-oxoavermectin ''1a'' aglycone

Reactions:
  2-Methylbutanoyl-CoA + 5 Methylmalonyl-CoA + 7 Malonyl-CoA + 9 NADPH + 9 H+ <=> 6,8a-Seco-6,8a-deoxy-5-oxoavermectin ''2a'' aglycone + 12 CO2 + 13 CoA + 5 H2O + 9 NADP+ (R06480)
  2-Methylbutanoyl-CoA + 5 Methylmalonyl-CoA + 7 Malonyl-CoA + 9 NADPH + 9 H+ <=> 6,8a-Seco-6,8a-deoxy-5-oxoavermectin ''1a'' aglycone + 12 CO2 + 13 CoA + 6 H2O + 9 NADP+ (R06481)
  2-Methylpropanoyl-CoA + 5 Methylmalonyl-CoA + 7 Malonyl-CoA + 9 NADPH + 9 H+ <=> 6,8a-Seco-6,8a-deoxy-5-oxoavermectin ''2b'' aglycone + 12 CO2 + 13 CoA + 5 H2O + 9 NADP+ (R06482)
  2-Methylpropanoyl-CoA + 5 Methylmalonyl-CoA + 7 Malonyl-CoA + 9 NADPH + 9 H+ <=> 6,8a-Seco-6,8a-deoxy-5-oxoavermectin ''1b'' aglycone + 12 CO2 + 13 CoA + 6 H2O + 9 NADP+ (R06483)

Pathways:
  Metabolic pathways (rn01100)
  Biosynthesis of secondary metabolites (rn01110)

Orthologs:
  avermectin polyketide synthase AveA1 (K14371)
  avermectin polyketide synthase AveA2 (K24567)
  avermectin polyketide synthase AveA3 (K24568)
  avermectin polyketide synthase AveA4 (K24569)
